L-arginine biosynthesis in Shewanella loihica (strain ATCC BAA-1088 / PV-4)

Class: Amino-acid biosynthesis

Regulator: Arginine repressor, gene argR (Shew_0866), UniProt A3QB90
  Location: Cytoplasm
  Function: Regulates arginine biosynthesis genes.

Sub-pathway: L-arginine from L-ornithine and carbamoyl phosphate
Step 2 of 3: Argininosuccinate synthase, gene argG (Shew_0205), UniProt A3Q9C9, EC 6.3.4.5
  L-citrulline + L-aspartate + ATP = 2-(N(omega)-L-arginino)succinate + AMP + diphosphate + H(+) [RHEA:10932]
  Location: Cytoplasm
  Evidence for the pathway: by sequence model
Step 3 of 3: Argininosuccinate lyase, gene argH (Shew_0206), UniProt A3Q9D0, EC 4.3.2.1
  2-(N(omega)-L-arginino)succinate = fumarate + L-arginine [RHEA:24020]
  Location: Cytoplasm
  Evidence for the pathway: by sequence model

Sub-pathway: N(2)-acetyl-L-ornithine from L-glutamate
Step 2 of 4: Acetylglutamate kinase, gene argB (Shew_0203), UniProt A3Q9C7, EC 2.7.2.8
  N-acetyl-L-glutamate + ATP = N-acetyl-L-glutamyl 5-phosphate + ADP [RHEA:14629]
  Location: Cytoplasm
  Evidence for the pathway: by sequence model
Step 3 of 4: N-acetyl-gamma-glutamyl-phosphate reductase, gene argC (Shew_0202), UniProt A3Q9C6, EC 1.2.1.38
  N-acetyl-L-glutamate 5-semialdehyde + phosphate + NADP(+) = N-acetyl-L-glutamyl 5-phosphate + NADPH + H(+) [RHEA:21588]
  Location: Cytoplasm
  Evidence for the pathway: by sequence model
